Enzyme: baicalein 7-O-glucuronosyltransferase
EC 2.4.1.253
Class: Transferases > Glycosyltransferases > Hexosyltransferases
Systematic name: UDP-D-glucuronate:5,6,7-trihydroxyflavone 7-O-glucuronosyltransferase
Also called: UBGAT

[Reaction]
  UDP-D-glucuronate + baicalein = UDP + baicalin

[Reactions in KEGG]
  UDP-glucuronate + Baicalein <=> UDP + Baicalin (R09529)

[Substrates]
  UDP-D-glucuronate; baicalein

[Products]
  UDP; baicalin

[Comment]
  The enzyme is specific for UDP-D-glucuronate as a sugar donor and flavones with substitution ortho- to the 7-OH group such as baicalein (6-OH), scutellarein (6-OH) and wogonin (8-OMe).

[Orthologs]
  baicalein 7-O-glucuronosyltransferase (UBGAT, K21370)

[History]
  EC 2.4.1.253 created 2011

[References]
  Nagashima S et al. Purification and characterization of UDP-glucuronate: baicalein 7-O-glucuronosyltransferase from Scutellaria baicalensis Georgi. cell suspension cultures. Phytochemistry 53:533-8 (2000) PMID:10724177
